Measured equilibrium constants and enthalpies of enzyme-catalysed reactions
3-hydroxypropanoate(aq) + NAD(aq) = 3-oxopropanoate(aq) + NADH(aq)
  Den H.; Robinson W.G.; Coon M.J.; J. Biol. Chem.; 234 1666  (1959). Method: chromatography and spectrophotometry. Buffer: pyrophosphate (0.017 mol dm-3).
  - K' 0.009, T 298.15 K, pH 9, rating B

Thermodynamics of the reactions of 3-hydroxypropionate dehydrogenase (EC 1.1.1.59), NIST TECRDB.